A drug

## Properties
* Formula: C12H22N2O2
* Exact mass: 226.1681
* Mol weight: 226.32

## Efficacy
* Analgesic

Name of this drug: Crotetamide (INN)
KEGG drug D07755
Also called: Crothethamide

## Comment
* Component of Micoren (TN)

## Cross-references
* CAS: 6168-76-9
* PubChem: 51092047
* LigandBox: D07755
* NIKKAJI: J8.352F
